A compound

Properties:
- Formula: C10H14N2O5
- Exact mass: 242.0903
- Mol weight: 242.2286

Name of this compound: HC Yellow No. 4
KEGG compound C19431
Also called: 2-[[2-(2-Hydroxyethoxy)-4-nitrophenyl]amino]-ethanol

Cross-references:
- CAS: 59820-43-8
- PubChem: 124490103
- ChEBI: 82474
